Automatic matches of the figure's words to Homo sapiens gene names (unchecked): TYK2, RIGI, ACE2, MAVS, IRF3, TLR3, IRF9, STAT2, IFNAR2

Caption: IFN signaling and synthesis pathway. RNA viruses can be internalized in the target cell by different mechanisms: (A) fusion with the plasma membrane or; (B) binding to a surface receiver (ACE2 for SARS-CoV-2 and SARS-CoV). After internalized, the virus exposes the genomic RNA to the dsRNA detection mechanism in the cell, that is, TLR3, RIGI and MDA5. These proteins are responsible for the IRF-3 cascade signaling, leading to IFNb induction and, consequently, the production of IFNβ protein. The newly synthesized IFNβ can bind to IFN receptors on the surface of the same cell or surrounding cells and induce the synthesis of more IFN molecules. Binding to IFN receptors activates the signal transducer and activator of transcription 1 (STAT1) signaling pathway to activate several distinct antiviral genes located in ISRE promoter elements [,]. Note: This image was developed using the CorelDraw software (2017 Corel Corporation ID 410003).
Paper: The New Coronavirus (SARS-CoV-2): A Comprehensive Review on Immunity and the Application of Bioinformatics and Molecular Modeling to the Discovery of Potential Anti-SARS-CoV-2 Agents. Gustavo R. Villas-Boas, et al. Molecules. 2020 Sep;25(18):4086. PMC7571161, Figure 4
Pathway figure: IFN signaling and synthesis pathway
